AQ-RA 741
Type: synthetic organic

Targets:
- M1 receptor [CHRM1] (antagonist, non-selective; pKi 7.2-7.5; human; PMID 1994002, 9671109)
- M2 receptor [CHRM2] (antagonist, non-selective; pKi 8.4; human; PMID 1994002, 9671109)
- M3 receptor [CHRM3] (antagonist, non-selective; pKi 7.2-7.3; human; PMID 1994002, 9671109)
- M4 receptor [CHRM4] (antagonist, non-selective; pKi 7.8-8.2; human; PMID 1994002, 9671109)
- M5 receptor [CHRM5] (antagonist, non-selective; pKi 6.1-7.8; human; PMID 1994002, 9671109)